Automatic matches of the figure's words to Homo sapiens gene names (unchecked): SIRT1, BAX, DGAT2

Caption: The potential mechanisms of acacetin in preventing DCM and drug-induced cardiotoxicity. Acacetin can promote glucose uptake and reduce oleic acid-induced lipid accumulation by activating the Ca2+-CaMKII-AMPK and PKCλ/ζ pathways, while increasing ROS production, thus exhibiting anti-diabetic properties. Besides, acacetin exerts antioxidant, anti-apoptotic, and anti-apoptotic effects by activating the PPAR-α/AMPK signaling pathway, thereby showing its therapeutic potential against DCM. In addition, acacetin can significantly alleviate DOX-induced cardiotoxicity in vivo and in vitro by inhibiting oxidative stress and cardiomyocyte apoptosis via the activation of Sirt1/AMPK/Nrf2 signaling
Paper: Acacetin as a natural cardiovascular therapeutic: mechanisms and preclinical evidence. Zihe Zhou, et al. Front Pharmacol. 2025;16(NA). PMC12006078, F6
Pathway figure: Potential mechanisms of acacetin in preventing DCM and drug-induced cardiotoxicity
